A KEGG ortholog group

## Pathways
Protein export (map03060)

## Functional classification
KEGG Orthology (KO) > Brite Hierarchies > Protein families: signaling and cellular processes > Secretion system
Secretion system > Sec (secretion) system > Eukaryotic Sec-SRP protein

This ortholog is signal recognition particle subunit SRP14.
KEGG ortholog K03104
Symbol: SRP14

## Genes in model organisms
Homo sapiens (human): SRP14
Mus musculus (house mouse): Srp14
Drosophila melanogaster (fruit fly): Srp14
Caenorhabditis elegans (nematode): F25G6.8
Saccharomyces cerevisiae (budding yeast): SRP14
Arabidopsis thaliana (thale cress): AT2G43640
Rattus norvegicus (rat): Srp14, Srp14l1
Danio rerio (zebrafish): srp14
Schizosaccharomyces pombe (fission yeast): srp14
Oryza sativa japonica (Japanese rice): OsJ_16219

## Cross-references
TC: 3.A.5.9

## References
Pool MR. Getting to the membrane: how is co-translational protein targeting to the endoplasmic reticulum regulated? Biochem Soc Trans 31:1232-7 (2003) doi:10.1042/bst0311232
Lakkaraju AK et al. SRP keeps polypeptides translocation-competent by slowing translation to match limiting ER-targeting sites. Cell 133:440-51 (2008) doi:10.1016/j.cell.2008.02.049
